iEKO11_1354: Reactions with no subsystem
Organism: Escherichia coli KO11FL
13 reactions and 10 genes.

- H2O + Raffinose C18H32O16 -> D-Fructose + Melibiose in the cytosol. Raffinose hydrolyzing enzyme (EC 3.2.1.26), encoded by EKO11_1355.
- UDP-N-acetyl-D-glucosamine -> UDP-N-acetyl-D-galactosamine in the cytosol. UDP-N-acetylglucosamine 4-epimerase (EC 5.1.3.7, 5.1.3.2), encoded by EKO11_1761.
- Flavin adenine dinucleotide oxidized + L-Malate -> Flavin adenine dinucleotide reduced + Oxaloacetate in the cytosol. (S)-Malate:(acceptor) oxidoreductase (EC 1.1.5.4), encoded by EKO11_1545.
- 2-Demethylmenaquinone 8 + S-Adenosyl-L-methionine -> S-Adenosyl-L-homocysteine + H+ + Menaquinone 8 in the cytosol. S-adenosylmethione:2-demethylmenaquinone methyltransferase, encoded by EKO11_4524.
- Cellobiose [extracellular space] + Phosphoenolpyruvate [cytosol] -> 6-Phospho-beta-D-glucosyl-(1,4)-D-glucose [cytosol] + Pyruvate [periplasm]. Cellobiose transport via PEP:Pyr PTS, encoded by EKO11_2279.
- H2O + NMN -> Phosphate + N Ribosylnicotinamide in the cytosol. Nicotinamide ribonucleotide phosphohydrolase (EC 3.1.3.5, 3.1.3.-), encoded by EKO11_4041.
- ATP + Heptosyl-phospho-heptosyl-heptosyl-kdo2-lipidA -> ADP + H+ + Phospho-heptosyl-phospho-heptosyl-heptosyl-kdo2-lipidA in the cytosol. LPS heptose kinase II (LPS core synthesis), encoded by rfaY.
- Galactosyl-glucosyl-inner core oligosaccharide lipid A + UDPglucose -> Glucosyl-galactosyl-glucosyl-inner core oligosaccharide lipid A + H+ + UDP in the cytosol. Glucosyltransferase II (LPS core synthesis), encoded by rfaI.
- Glucosyl-galactosyl-glucosyl-inner core oligosaccharide lipid A + UDPglucose -> Glucosyl-glucosyl-galactosyl-glucosyl-inner core oligosaccharide lipid A + H+ + UDP in the cytosol. Glucosyltransferase III (LPS core synthesis), encoded by EKO11_0097.
- ATP + Nicotinate D-ribonucleoside -> ADP + H+ + Nicotinate D-ribonucleotide in the cytosol. Nicotinate D-ribonucleotide synthase (ATP) (EC 2.7.1.173), encoded by EKO11_4041.
- 2-Octaprenyl-6-methoxy-1,4-benzoquinone + S-Adenosyl-L-methionine -> 2-Octaprenyl-3-methyl-6-methoxy-1,4-benzoquinone + S-Adenosyl-L-homocysteine + H+ in the cytosol. URFGTT (EC 2.1.1.163, 2.1.1.201), encoded by EKO11_4524.
- H2O + Sucrose 6-phosphate -> D-Fructose + D-Glucose 6-phosphate in the cytosol. Beta-fructofuranosidase (EC 3.2.1.26), encoded by EKO11_1355.
- CTP + Glycerol 3-phosphate + H+ -> CDPglycerol C12H19N3O13P2 + Diphosphate in the cytosol. Glycerol-3-phosphate cytidylyltransferase (EC 2.7.7.39), encoded by EKO11_3657.

Genes: EKO11_1355, EKO11_1761, EKO11_1545, EKO11_4524, EKO11_2279, EKO11_4041, rfaY, rfaI, EKO11_0097, EKO11_3657